EC 4.3.1.7: ethanolamine ammonia-lyase

Class: Lyases (EC 4.-.-.-) > Carbon-nitrogen lyases (EC 4.3.-.-) > Ammonia-lyases (EC 4.3.1.-)
Reaction catalysed:
- ethanolamine = acetaldehyde + NH4(+)
Rhea reactions: ethanolamine = acetaldehyde + NH4(+) (RHEA:15313)
Cofactors recorded on its proteins: adenosylcob(III)alamin (78)
Pathways recorded on its proteins:
- Amine and polyamine degradation; ethanolamine degradation (78)

Swiss-Prot proteins (78 in 75 organisms):
- Azotobacter vinelandii (strain DJ / ATCC BAA-1303): eutC (C1DNK9)
- Bradyrhizobium diazoefficiens (strain JCM 10833 / BCRC 13528 / IAM 13628 / NBRC 14792 / USDA 110): eutC (Q89QX6)
- Clostridioides difficile (strain 630) (Peptoclostridium difficile): eutC (Q187M6)
- Clostridium acetobutylicum (strain ATCC 824 / DSM 792 / JCM 1419 / IAM 19013 / LMG 5710 / NBRC 13948 / NRRL B-527 / VKM B-1787 / 2291 / W): eutC (Q97FL9)
- Clostridium perfringens (strain 13 / Type A): eutC (Q8XLZ1)
- Clostridium perfringens (strain ATCC 13124 / DSM 756 / JCM 1290 / NCIMB 6125 / NCTC 8237 / Type A): eutC (Q0TSP9)
- Clostridium tetani (strain Massachusetts / E88): eutC (Q892D0)
- Enterococcus faecalis (strain ATCC 700802 / V583): eutC (Q834L8)
- Escherichia coli (strain 55989 / EAEC): eutC (B7LCI4)
- Escherichia coli (strain ATCC 8739 / DSM 1576 / NBRC 3972 / NCIMB 8545 / WDCM 00012 / Crooks): eutC (B1IWM2)
- Escherichia coli (strain K12 / DH10B): eutC (B1XAB1)
- Escherichia coli (strain K12 / MC4100 / BW2952): eutC (C4ZX13)
- Escherichia coli (strain K12): eutB (P0AEJ6), eutC (P19636)
- Escherichia coli (strain SE11): eutC (B6I516)
- Escherichia coli (strain SMS-3-5 / SECEC): eutC (B1LMN4)
- Escherichia coli (strain UTI89 / UPEC): eutC (Q1R8T1)
- Escherichia coli O139:H28 (strain E24377A / ETEC): eutC (A7ZPP0)
- Escherichia coli O157:H7: eutB (P0AEJ7), eutC (Q8XEH3)
- Escherichia coli O157:H7 (strain EC4115 / EHEC): eutC (B5YZY5)
- Escherichia coli O17:K52:H18 (strain UMN026 / ExPEC): eutC (B7N630)
- Escherichia coli O1:K1 / APEC: eutC (A1ADV4)
- Escherichia coli O45:K1 (strain S88 / ExPEC): eutC (B7MHU1)
- Escherichia coli O6:H1 (strain CFT073 / ATCC 700928 / UPEC): eutC (Q8FFA1)
- Escherichia coli O6:K15:H31 (strain 536 / UPEC): eutC (Q0TF29)
- Escherichia coli O7:K1 (strain IAI39 / ExPEC): eutC (B7NPX6)
- Escherichia coli O8 (strain IAI1): eutC (B7M7E9)
- Escherichia coli O81 (strain ED1a): eutC (B7MXU7)
- Escherichia coli O9:H4 (strain HS): eutC (A8A2T8)
- Escherichia fergusonii (strain ATCC 35469 / DSM 13698 / CCUG 18766 / IAM 14443 / JCM 21226 / LMG 7866 / NBRC 102419 / NCTC 12128 / CDC 0568-73): eutC (B7LKJ3)
- Fusobacterium nucleatum subsp. nucleatum (strain ATCC 25586 / DSM 15643 / BCRC 10681 / CIP 101130 / JCM 8532 / KCTC 2640 / LMG 13131 / VPI 4355): eutC (Q8RH35)
- Lachnoclostridium phytofermentans (strain ATCC 700394 / DSM 18823 / ISDg) (Clostridium phytofermentans): eutC (A9KMZ5)
- Listeria innocua serovar 6a (strain ATCC BAA-680 / CLIP 11262): eutC (Q92CN1)
- Listeria monocytogenes serotype 4a (strain HCC23): eutC (B8DC56)
- Listeria monocytogenes serotype 4b (strain CLIP80459): eutC (C1L282)
- Listeria monocytogenes serotype 4b (strain F2365): eutC (Q720Q2)
- Listeria monocytogenes serovar 1/2a (strain ATCC BAA-679 / EGD-e): eutC (Q8Y7U4)
- Listeria welshimeri serovar 6b (strain ATCC 35897 / DSM 20650 / CCUG 15529 / CIP 8149 / NCTC 11857 / SLCC 5334 / V8): eutC (A0AHS0)
- Photorhabdus laumondii subsp. laumondii (strain DSM 15139 / CIP 105565 / TT01) (Photorhabdus luminescens subsp. laumondii): eutC (Q7N2V3)
- Pseudomonas aeruginosa (strain ATCC 15692 / DSM 22644 / CIP 104116 / JCM 14847 / LMG 12228 / 1C / PRS 101 / PAO1): eutC (Q9HX02)
- Pseudomonas aeruginosa (strain LESB58): eutC (B7V7T3)
- Pseudomonas aeruginosa (strain UCBPP-PA14): eutC (Q02SJ2)
- Pseudomonas entomophila (strain DSM 28517 / CCUG 61470 / CECT 7985 / L48): eutC (Q1IFI3)
- Pseudomonas fluorescens (strain ATCC BAA-477 / NRRL B-23932 / Pf-5): eutC (Q4K5E1)
- Pseudomonas fluorescens (strain Pf0-1): eutC (Q3K675)
- Pseudomonas fluorescens (strain SBW25): eutC (C3K2P6)
- Pseudomonas paraeruginosa (strain DSM 24068 / PA7) (Pseudomonas aeruginosa (strain PA7)): eutC (A6V082)
- Pseudomonas putida (strain ATCC 47054 / DSM 6125 / CFBP 8728 / NCIMB 11950 / KT2440): eutC (Q88QF2)
- Pseudomonas putida (strain ATCC 700007 / DSM 6899 / JCM 31910 / BCRC 17059 / LMG 24140 / F1): eutC (A5VXY9)
- Pseudomonas putida (strain GB-1): eutC (B0KL94)
- Pseudomonas putida (strain W619): eutC (B1J153)
- Pseudomonas syringae pv. tomato (strain ATCC BAA-871 / DC3000): eutC (Q889M3)
- Ralstonia nicotianae (strain ATCC BAA-1114 / GMI1000) (Ralstonia solanacearum): eutC (Q8XUR0)
- Rhodococcus erythropolis (Arthrobacter picolinophilus): eutC (Q59782)
- Rhodopseudomonas palustris (strain BisA53): eutC (Q07QM9)
- Rhodopseudomonas palustris (strain TIE-1): eutC (B3QHD0)
- Salmonella agona (strain SL483): eutC (B5F0I6)
- Salmonella arizonae (strain ATCC BAA-731 / CDC346-86 / RSK2980): eutC (A9MIC6)
- Salmonella dublin (strain CT_02021853): eutC (B5FQF0)
- Salmonella enteritidis PT4 (strain P125109): eutC (B5R4G5)
- Salmonella gallinarum (strain 287/91 / NCTC 13346): eutC (B5RCS8)
- Salmonella heidelberg (strain SL476): eutC (B4TCI7)
- Salmonella newport (strain SL254): eutC (B4T0I5)
- Salmonella paratyphi A (strain AKU_12601): eutC (B5BB46)
- Salmonella paratyphi A (strain ATCC 9150 / SARB42): eutC (Q5PI32)
- Salmonella paratyphi B (strain ATCC BAA-1250 / SPB7): eutC (A9N329)
- Salmonella paratyphi C (strain RKS4594): eutC (C0PZ83)
- Salmonella schwarzengrund (strain CVM19633): eutC (B4TR32)
- Salmonella typhi: eutC (Q8Z4U3)
- Salmonella typhimurium (strain LT2 / SGSC1412 / ATCC 700720): eutB (P19264), eutC (P19265)
- Shigella dysenteriae serotype 1 (strain Sd197): eutC (Q32DB3)
- Shigella sonnei (strain Ss046): eutC (Q3YZA3)
- Xanthomonas campestris pv. campestris (strain 8004): eutC (Q4UVK6)
- Xanthomonas campestris pv. campestris (strain ATCC 33913 / DSM 3586 / NCPPB 528 / LMG 568 / P 25): eutC (Q8P8I0)
- Xanthomonas campestris pv. campestris (strain B100): eutC (B0RS35)
- Xanthomonas citri pv. citri (strain 306): eutC (Q8PK11)
